MT1H (metallothionein 1H)
Signalling relations curated in SPIKE. Organism: Homo sapiens.

Interacts with: DNAJC1 (Y2H) [PMID 17145710]; SPINK7 (Y2H) [PMID 17145710]